MNXR102452: Aminophospholipid translocase (pe18111Z1829Z12Z), extracellular

Reaction: H(+) [side 1] + ADP [side 1] + 1-(11Z-octadecenoyl)-2-(9Z,12Z-octadecadienoyl)-sn-glycero-3-phosphoethanolamine [side 2] + phosphate [side 1] = ATP [side 1] + 1-(11Z-octadecenoyl)-2-(9Z,12Z-octadecadienoyl)-sn-glycero-3-phosphoethanolamine [side 1] + H2O [side 1]
Mass and charge balanced. Transport between compartments.
Compounds:
- H(+) (MNXM1; mnx:PROTON), H, charge 1, SMILES [H+]
- ADP (MNXM40333; chebi:456216), C10H12N5O10P2, charge -3, SMILES NC1=NC=NC2=C1N=CN2[C@@H]1O[C@H](COP(=O)([O-])OP(=O)([O-])[O-])[C@@H](O)[C@H]1O
- 1-(11Z-octadecenoyl)-2-(9Z,12Z-octadecadienoyl)-sn-glycero-3-phosphoethanolamine (MNXM71650; slm:000031024), C41H76NO8P, charge 0, SMILES CCCCC/C=C\C/C=C\CCCCCCCC(=O)O[C@H](COC(=O)CCCCCCCCC/C=C\CCCCCC)COP(=O)([O-])OCC[NH3+]
- phosphate (MNXM9; chebi:43474), HO4P, charge -2, SMILES [H]OP(=O)([O-])[O-]
- ATP (MNXM3; chebi:30616), C10H12N5O13P3, charge -4, SMILES NC1=NC=NC2=C1N=CN2[C@@H]1O[C@H](COP(=O)([O-])OP(=O)([O-])OP(=O)([O-])[O-])[C@@H](O)[C@H]1O
- H2O (WATER; mnx:WATER), H2O, charge 0, SMILES [H]O[H]

The same reaction in each source database:
- BiGG PE18111Z1829Z12Zt (Aminophospholipid translocase (pe18111Z1829Z12Z), extracellular): ADP C10H12N5O10P2 [cytosol] + H+ [cytosol] + Phosphate [cytosol] + Phosphatidylethanolamine (18:1(11Z)/18:2(9Z,12Z)) [extracellular] = ATP C10H12N5O13P3 [cytosol] + H2O H2O [cytosol] + Phosphatidylethanolamine (18:1(11Z)/18:2(9Z,12Z)) [cytosol]
- ModelSEED rxn34434 (Aminophospholipid translocase (pe18111Z1829Z12Z), extracellular; Aminophospholipid translocase (pe18111Z1829Z12Z); R_PE18111Z1829Z12Zt): H2O [inside] + ATP [inside] + phosphatidylethanolamine (18:1(11Z)/18:2(9Z,12Z)) [inside] = ADP [inside] + Phosphate [inside] + H+ [inside] + phosphatidylethanolamine (18:1(11Z)/18:2(9Z,12Z)) [outside]
